N-(1,3-dimethylbutyl)-N'-phenyl-p-phenylenediamine quinone
Rattus norvegicus, Comparative Toxicogenomics Database, MeSH C000729973

N-(1,3-dimethylbutyl)-N'-phenyl-p-phenylenediamine quinone results in decreased expression of mRNA:
- Atp2a2, Myog (PMID 38604309)

N-(1,3-dimethylbutyl)-N'-phenyl-p-phenylenediamine quinone results in increased expression of protein:
- Cdkn1a, Sqstm1 (PMID 38604309)

N-(1,3-dimethylbutyl)-N'-phenyl-p-phenylenediamine quinone results in increased expression of mRNA:
- Cyp1a1, Cyp1b1 (PMID 38604309)

N-(1,3-dimethylbutyl)-N'-phenyl-p-phenylenediamine quinone results in decreased expression of protein:
- Lmnb1 (PMID 38604309)

Interactions in context:
- N-(1,3-dimethylbutyl)-N'-phenyl-p-phenylenediamine quinone results in increased activity of and affects the localization of AHR protein (PMID 38604309)
- N-(1,3-dimethylbutyl)-N'-phenyl-p-phenylenediamine quinone results in increased expression of and affects the localization of BECN1 protein (PMID 38604309)
- 2-methyl-2H-pyrazole-3-carboxylic acid (2-methyl-4-o-tolylazophenyl)amide inhibits the reaction [N-(1,3-dimethylbutyl)-N'-phenyl-p-phenylenediamine quinone results in increased expression of CDKN1A protein] (PMID 38604309)
- Acetylcysteine inhibits the reaction [N-(1,3-dimethylbutyl)-N'-phenyl-p-phenylenediamine quinone results in increased expression of CDKN1A protein] (PMID 38604309)
- Sirolimus inhibits the reaction [N-(1,3-dimethylbutyl)-N'-phenyl-p-phenylenediamine quinone results in increased expression of CDKN1A protein] (PMID 38604309)
- 2-methyl-2H-pyrazole-3-carboxylic acid (2-methyl-4-o-tolylazophenyl)amide inhibits the reaction [N-(1,3-dimethylbutyl)-N'-phenyl-p-phenylenediamine quinone results in increased expression of CYP1A1 mRNA] (PMID 38604309)
- 2-methyl-2H-pyrazole-3-carboxylic acid (2-methyl-4-o-tolylazophenyl)amide inhibits the reaction [N-(1,3-dimethylbutyl)-N'-phenyl-p-phenylenediamine quinone results in increased expression of CYP1B1 mRNA] (PMID 38604309)
- Acetylcysteine inhibits the reaction [N-(1,3-dimethylbutyl)-N'-phenyl-p-phenylenediamine quinone results in increased expression of and affects the localization of LMNB1 protein] (PMID 38604309)
- Sirolimus inhibits the reaction [N-(1,3-dimethylbutyl)-N'-phenyl-p-phenylenediamine quinone results in increased expression of and affects the localization of LMNB1 protein] (PMID 38604309)
- Acetylcysteine inhibits the reaction [N-(1,3-dimethylbutyl)-N'-phenyl-p-phenylenediamine quinone results in increased expression of SQSTM1 protein] (PMID 38604309)
- Sirolimus inhibits the reaction [N-(1,3-dimethylbutyl)-N'-phenyl-p-phenylenediamine quinone results in increased expression of SQSTM1 protein] (PMID 38604309)

Effects on cell and tissue processes:
- N-(1,3-dimethylbutyl)-N'-phenyl-p-phenylenediamine quinone results in decreased cell morphogenesis, in Embryo, Mammalian, Myocytes, Cardiac, Cell Line (PMID 38604309)
- N-(1,3-dimethylbutyl)-N'-phenyl-p-phenylenediamine quinone results in increased negative regulation of autophagosome maturation, in Embryo, Mammalian, Myocytes, Cardiac, Cell Line, Lysosomes (PMID 38604309)
- Sirolimus inhibits the reaction [N-(1,3-dimethylbutyl)-N'-phenyl-p-phenylenediamine quinone results in increased negative regulation of autophagosome maturation], in Embryo, Mammalian, Myocytes, Cardiac, Cell Line, Lysosomes (PMID 38604309)
- [alpha-naphthoflavone affects polyamine metabolic process] which results in decreased metabolism of N-(1,3-dimethylbutyl)-N'-phenyl-p-phenylenediamine quinone, in Microsomes, Liver (PMID 38346634)
- [Ketoconazole affects polyamine metabolic process] which results in decreased metabolism of N-(1,3-dimethylbutyl)-N'-phenyl-p-phenylenediamine quinone, in Microsomes, Liver (PMID 38346634)
- [Quinidine affects polyamine metabolic process] which results in decreased metabolism of N-(1,3-dimethylbutyl)-N'-phenyl-p-phenylenediamine quinone, in Microsomes, Liver (PMID 38346634)
- N-(1,3-dimethylbutyl)-N'-phenyl-p-phenylenediamine quinone results in increased positive regulation of autophagosome assembly, in Embryo, Mammalian, Myocytes, Cardiac, Cell Line, Autophagosomes (PMID 38604309)
- Sirolimus inhibits the reaction [N-(1,3-dimethylbutyl)-N'-phenyl-p-phenylenediamine quinone results in increased positive regulation of autophagosome assembly], in Embryo, Mammalian, Myocytes, Cardiac, Cell Line, Autophagosomes (PMID 38604309)
- 2-methyl-2H-pyrazole-3-carboxylic acid (2-methyl-4-o-tolylazophenyl)amide inhibits the reaction [N-(1,3-dimethylbutyl)-N'-phenyl-p-phenylenediamine quinone results in increased positive regulation of cellular senescence], in Embryo, Mammalian, Myocytes, Cardiac, Cell Line (PMID 38604309)
- Acetylcysteine inhibits the reaction [N-(1,3-dimethylbutyl)-N'-phenyl-p-phenylenediamine quinone results in increased positive regulation of cellular senescence], in Embryo, Mammalian, Myocytes, Cardiac, Cell Line (PMID 38604309)
- [[[N-(1,3-dimethylbutyl)-N'-phenyl-p-phenylenediamine quinone results in increased activity of AHR protein] which results in increased abundance of Reactive Oxygen Species] which affects regulation of autophagosome assembly] which results in increased positive regulation of cellular senescence, in Embryo, Mammalian, Myocytes, Cardiac, Cell Line (PMID 38604309)
- N-(1,3-dimethylbutyl)-N'-phenyl-p-phenylenediamine quinone results in increased positive regulation of cellular senescence, in Embryo, Mammalian, Myocytes, Cardiac, Cell Line (PMID 38604309)
- Sirolimus inhibits the reaction [N-(1,3-dimethylbutyl)-N'-phenyl-p-phenylenediamine quinone results in increased positive regulation of cellular senescence], in Embryo, Mammalian, Myocytes, Cardiac, Cell Line (PMID 38604309)
- 2-methyl-2H-pyrazole-3-carboxylic acid (2-methyl-4-o-tolylazophenyl)amide inhibits the reaction [[N-(1,3-dimethylbutyl)-N'-phenyl-p-phenylenediamine quinone results in increased positive regulation of reactive oxygen species biosynthetic process] which results in increased abundance of Reactive Oxygen Species], in Embryo, Mammalian, Myocytes, Cardiac, Cell Line, Mitochondria (PMID 38604309)
- [N-(1,3-dimethylbutyl)-N'-phenyl-p-phenylenediamine quinone results in increased positive regulation of reactive oxygen species biosynthetic process] which results in increased abundance of Reactive Oxygen Species, in Embryo, Mammalian, Myocytes, Cardiac, Cell Line, Mitochondria (PMID 38604309)
- [alpha-naphthoflavone affects quinone metabolic process] which results in decreased metabolism of N-(1,3-dimethylbutyl)-N'-phenyl-p-phenylenediamine quinone, in Microsomes, Liver (PMID 38346634)
- [Ketoconazole affects quinone metabolic process] which results in decreased metabolism of N-(1,3-dimethylbutyl)-N'-phenyl-p-phenylenediamine quinone, in Microsomes, Liver (PMID 38346634)
- [Quinidine affects quinone metabolic process] which results in decreased metabolism of N-(1,3-dimethylbutyl)-N'-phenyl-p-phenylenediamine quinone, in Microsomes, Liver (PMID 38346634)
- [Sulfaphenazole affects quinone metabolic process] which results in decreased metabolism of N-(1,3-dimethylbutyl)-N'-phenyl-p-phenylenediamine quinone, in Microsomes, Liver (PMID 38346634)
